A KEGG organism pathway
Organism: Homo sapiens (human) (Eukaryotes > Animals > Mammals > Primates)

[Interactions and regulation]
  NGF activates NTRK1 and NGFR by binding.
  NTRK1 activates KIDINS220, SH2B2, SH2B3/SH2B1, SHC2 group (SHC2, SHC4, SHC3, SHC1) and IRS1 by phosphorylation.
  NTRK1 activates FRS2 and PLCG1/PLCG2.
  NTRK1 binds GRB2, ABL1 and MATK.
  FRS2 binds CRK/CRKL.
  CRK/CRKL binds RAPGEF1.
  RAPGEF1 activates RAP1A/RAP1B.
  RAP1A/RAP1B activates BRAF.
  BRAF activates MAP2K1/MAP2K2.
  MAP2K1/MAP2K2 activates MAPK1/MAPK3 by phosphorylation.
  MAPK1/MAPK3 activates RPS6KA6 group (RPS6KA6, RPS6KA1, RPS6KA2, RPS6KA3) and RPS6KA5 by phosphorylation.
  MAPK1/MAPK3 inhibits HRAS/KRAS/NRAS by phosphorylation.
  HRAS/KRAS/NRAS activates RAF1/BRAF and PIK3CA group (PIK3CA, PIK3CB, PIK3CD, PIK3R1, PIK3R2, PIK3R3, P3R3URF-PIK3R3).
  HRAS/KRAS/NRAS indirectly activates MAP3K3.
  HRAS/KRAS/NRAS indirectly activates MAPK14 group (MAPK14, MAPK11, MAPK13, MAPK12) by phosphorylation.
  MAP3K3 activates MAP2K5 by phosphorylation.
  MAP2K5 activates MAPK7 by phosphorylation.
  MAPK7 activates RPS6KA6 group by phosphorylation.
  RPS6KA6 group activates ATF4 by phosphorylation.
  RPS6KA6 group inhibits HRAS/KRAS/NRAS by phosphorylation.
  ATF4 induces expression of BCL2.
  RAF1/BRAF activates MAP2K1/MAP2K2 by phosphorylation.
  MAPK14 group activates MAPKAPK2 by phosphorylation.
  MAPKAPK2 activates ATF4.
  PIK3CA group activates AKT3/AKT1/AKT2 and PDPK1 via Phosphatidylinositol-3,4,5-trisphosphate.
  PDPK1 activates AKT3/AKT1/AKT2.
  AKT3/AKT1/AKT2 indirectly phosphorylates NFKBIA/NFKBIB/NFKBIE.
  AKT3/AKT1/AKT2 inhibits FOXO3, BAD and GSK3B by phosphorylation.
  FOXO3 induces expression of FASLG.
  NFKBIA/NFKBIB/NFKBIE dissociates from NFKB1/RELA.
  RPS6KA5 activates ATF4 by phosphorylation.
  KIDINS220 binds CRK/CRKL.
  SH2B3/SH2B1 binds GRB2.
  GRB2 binds SOS1/SOS2 and PTPN11.
  PTPN11 binds PIK3CA group.
  SOS1/SOS2 activates HRAS/KRAS/NRAS.
  SH2B2 binds GRB2.
  IRS1 activates PIK3CA group.
  SHC2 group binds GAB1 and GRB2.
  GAB1 binds PIK3CA group.
  PLCG1/PLCG2 activates PRKCD via Diacylglycerol.
  PLCG1/PLCG2 activates CALML6 group (CALML6, CALML5, CALM1, CALM2, CALM3, CALML3, CALML4) via Calcium cation.
  CALML6 group activates CAMK4 group (CAMK4, CAMK2A, CAMK2B, CAMK2D, CAMK2G).
  CAMK4 group indirectly activates ATF4.
  PRKCD activates MAP2K1/MAP2K2.
  NGFR binds ARHGDIA/ARHGDIB/ARHGDIG, PRDM4, MAGED1, TRAF6, ZNF274, RIPK2, IRAK3 group (IRAK3, IRAK1, IRAK2, IRAK4) and SORT1.
  NGFR inhibits RHOA.
  NGFR activates CDC42, RAC1 and BEX3.
  NGFR inhibits PIK3CA group via N-Acylsphingosine.
  ARHGDIA/ARHGDIB/ARHGDIG activates RHOA.
  TRAF6 ubiquitinates ZNF274.
  TRAF6 activates MAPK8/MAPK9/MAPK10.
  MAPK8/MAPK9/MAPK10 activates JUN and TP53.
  TP53 activates BAX.
  BEX3 binds YWHAE.
  RAC1 activates MAP3K1 and MAP3K5.
  MAP3K5 activates MAP2K7.
  MAP2K7 activates MAPK8/MAPK9/MAPK10.
  MAP3K1 activates MAP2K7.
  CDC42 activates MAP3K1 and MAP3K5.
  BDNF activates NTRK2 and NGFR by binding.
  NTRK2 activates SH2B2, SH2B3/SH2B1, SHC2 group and IRS1 by phosphorylation.
  NTRK2 binds GRB2, ABL1 and MATK.
  NTRK2 activates PLCG1/PLCG2.
  NTF4 activates NTRK2 and NGFR by binding.
  NTF3 activates NTRK1, NTRK2, NTRK3 and NGFR by binding.
  NTRK3 activates SH2B2, SH2B3/SH2B1, SHC2 group and IRS1 by phosphorylation.
  NTRK3 binds GRB2, ABL1 and MATK.
  NTRK3 activates PLCG1/PLCG2.
  TP73 inhibits TP53.
  The complex of IRAK3 group + TRAF6 indirectly activates IKBKB.
  IKBKB phosphorylates NFKBIA/NFKBIB/NFKBIE.

[Genes]
  AKT3 (10000): AKT serine/threonine kinase 3 [K04456; EC 2.7.11.1]
  SH2B3 (10019): SH2B adaptor protein 3 [K12459]
  SH2B2 (10603): SH2B adaptor protein 2 [K07193]
  ZNF274 (10782): zinc finger protein 274 [K12458]
  FRS2 (10818): fibroblast growth factor receptor substrate 2 [K12461]
  P3R3URF-PIK3R3 (110117499): P3R3URF-PIK3R3 readthrough [K02649]
  PRDM4 (11108): PR/SET domain 4 [K12463; EC 2.1.1.-]
  IRAK3 (11213): interleukin 1 receptor associated kinase 3 [K04732; EC 2.7.11.1]
  CRK (1398): CRK proto-oncogene, adaptor protein [K04438]
  CRKL (1399): CRK like proto-oncogene, adaptor protein [K04438]
  MAPK14 (1432): mitogen-activated protein kinase 14 [K04441; EC 2.7.11.24]
  CALML6 (163688): calmodulin like 6 [K02183]
  AKT1 (207): AKT serine/threonine kinase 1 [K04456; EC 2.7.11.1]
  AKT2 (208): AKT serine/threonine kinase 2 [K04456; EC 2.7.11.1]
  FOXO3 (2309): forkhead box O3 [K09408]
  ABL1 (25): ABL proto-oncogene 1, non-receptor tyrosine kinase [K06619; EC 2.7.10.2]
  GAB1 (2549): GRB2 associated binding protein 1 [K09593]
  SHC2 (25759): SHC adaptor protein 2 [K06279, K17447]
  SH2B1 (25970): SH2B adaptor protein 1 [K12459]
  BEX3 (27018): brain expressed X-linked 3 [K12465]
  RPS6KA6 (27330): ribosomal protein S6 kinase A6 [K04373; EC 2.7.11.1]
  GRB2 (2885): growth factor receptor bound protein 2 [K04364]
  RAPGEF1 (2889): Rap guanine nucleotide exchange factor 1 [K06277]
  GSK3B (2932): glycogen synthase kinase 3 beta [K03083; EC 2.7.11.26]
  HRAS (3265): HRas proto-oncogene, GTPase [K02833]
  IKBKB (3551): inhibitor of nuclear factor kappa B kinase subunit beta [K07209; EC 2.7.11.10]
  FASLG (356): Fas ligand [K04389]
  IRAK1 (3654): interleukin 1 receptor associated kinase 1 [K04730; EC 2.7.11.1]
  IRAK2 (3656): interleukin 1 receptor associated kinase 2 [K04731; EC 2.7.11.1]
  IRS1 (3667): insulin receptor substrate 1 [K16172]
  JUN (3725): Jun proto-oncogene, AP-1 transcription factor subunit [K04448]
  KRAS (3845): KRAS proto-oncogene, GTPase [K07827]
  RHOA (387): ras homolog family member A [K04513]
  ARHGDIA (396): Rho GDP dissociation inhibitor alpha [K12462]
  ARHGDIB (397): Rho GDP dissociation inhibitor beta [K12462]
  ARHGDIG (398): Rho GDP dissociation inhibitor gamma [K12462]
  SHC4 (399694): SHC adaptor protein 4 [K06279, K17449]
  MATK (4145): megakaryocyte-associated tyrosine kinase [K08888; EC 2.7.10.2]
  MAP3K1 (4214): mitogen-activated protein kinase kinase kinase 1 [K04416; EC 2.7.11.25]
  MAP3K3 (4215): mitogen-activated protein kinase kinase kinase 3 [K04421; EC 2.7.11.25]
  MAP3K5 (4217): mitogen-activated protein kinase kinase kinase 5 [K04426; EC 2.7.11.25]
  ATF4 (468): activating transcription factor 4 [K04374]
  NFKB1 (4790): nuclear factor kappa B subunit 1 [K02580]
  NFKBIA (4792): NFKB inhibitor alpha [K04734]
  NFKBIB (4793): NFKB inhibitor beta [K02581]
  NFKBIE (4794): NFKB inhibitor epsilon [K05872]
  NGF (4803): nerve growth factor [K02582]
  NGFR (4804): nerve growth factor receptor [K02583]
  NRAS (4893): NRAS proto-oncogene, GTPase [K07828]
  NTF3 (4908): neurotrophin 3 [K04356]
  NTF4 (4909): neurotrophin 4 [K12457]
  NTRK1 (4914): neurotrophic receptor tyrosine kinase 1 [K03176; EC 2.7.10.1]
  NTRK2 (4915): neurotrophic receptor tyrosine kinase 2 [K04360; EC 2.7.10.1]
  NTRK3 (4916): neurotrophic receptor tyrosine kinase 3 [K05101; EC 2.7.10.1]
  IRAK4 (51135): interleukin 1 receptor associated kinase 4 [K04733; EC 2.7.11.1]
  PDPK1 (5170): 3-phosphoinositide dependent protein kinase 1 [K06276; EC 2.7.11.1]
  CALML5 (51806): calmodulin like 5 [K02183]
  PIK3CA (5290): phosphatidylinositol-4,5-bisphosphate 3-kinase catalytic subunit alpha [K00922; EC 2.7.1.153]
  PIK3CB (5291): phosphatidylinositol-4,5-bisphosphate 3-kinase catalytic subunit beta [K00922; EC 2.7.1.153]
  PIK3CD (5293): phosphatidylinositol-4,5-bisphosphate 3-kinase catalytic subunit delta [K00922; EC 2.7.1.153]
  PIK3R1 (5295): phosphoinositide-3-kinase regulatory subunit 1 [K02649]
  PIK3R2 (5296): phosphoinositide-3-kinase regulatory subunit 2 [K02649]
  PLCG1 (5335): phospholipase C gamma 1 [K01116; EC 3.1.4.11]
  SHC3 (53358): SHC adaptor protein 3 [K06279, K17448]
  PLCG2 (5336): phospholipase C gamma 2 [K05859; EC 3.1.4.11]
  PRKCD (5580): protein kinase C delta [K06068; EC 2.7.11.13]
  MAPK1 (5594): mitogen-activated protein kinase 1 [K04371; EC 2.7.11.24]
  MAPK3 (5595): mitogen-activated protein kinase 3 [K04371; EC 2.7.11.24]
  MAPK7 (5598): mitogen-activated protein kinase 7 [K04464; EC 2.7.11.24]
  MAPK8 (5599): mitogen-activated protein kinase 8 [K04440; EC 2.7.11.24]
  MAPK11 (5600): mitogen-activated protein kinase 11 [K04441; EC 2.7.11.24]
  MAPK9 (5601): mitogen-activated protein kinase 9 [K04440; EC 2.7.11.24]
  MAPK10 (5602): mitogen-activated protein kinase 10 [K04440; EC 2.7.11.24]
  MAPK13 (5603): mitogen-activated protein kinase 13 [K04441; EC 2.7.11.24]
  MAP2K1 (5604): mitogen-activated protein kinase kinase 1 [K04368; EC 2.7.12.2]
  MAP2K2 (5605): mitogen-activated protein kinase kinase 2 [K04369; EC 2.7.12.2]
  MAP2K5 (5607): mitogen-activated protein kinase kinase 5 [K04463; EC 2.7.12.2]
  MAP2K7 (5609): mitogen-activated protein kinase kinase 7 [K04431; EC 2.7.12.2]
  PSEN1 (5663): presenilin 1 [K04505; EC 3.4.23.-]
  PSEN2 (5664): presenilin 2 [K04522; EC 3.4.23.-]
  BAD (572): BCL2 associated agonist of cell death [K02158]
  KIDINS220 (57498): kinase D interacting substrate 220 [K12460]
  PTPN11 (5781): protein tyrosine phosphatase non-receptor type 11 [K07293; EC 3.1.3.48]
  BAX (581): BCL2 associated X, apoptosis regulator [K02159]
  RAC1 (5879): Rac family small GTPase 1 [K04392]
  RAF1 (5894): Raf-1 proto-oncogene, serine/threonine kinase [K04366; EC 2.7.11.1]
  RAP1A (5906): RAP1A, member of RAS oncogene family [K04353]
  RAP1B (5908): RAP1B, member of RAS oncogene family [K07836]
  BCL2 (596): BCL2 apoptosis regulator [K02161]
  RELA (5970): RELA proto-oncogene, NF-kB subunit [K04735]
  RPS6KA1 (6195): ribosomal protein S6 kinase A1 [K04373; EC 2.7.11.1]
  RPS6KA2 (6196): ribosomal protein S6 kinase A2 [K04373; EC 2.7.11.1]
  RPS6KA3 (6197): ribosomal protein S6 kinase A3 [K04373; EC 2.7.11.1]
  BDNF (627): brain derived neurotrophic factor [K04355]
  SORT1 (6272): sortilin 1 [K12388]
  MAPK12 (6300): mitogen-activated protein kinase 12 [K04441; EC 2.7.11.24]
  SHC1 (6464): SHC adaptor protein 1 [K06279]
  SOS1 (6654): SOS Ras/Rac guanine nucleotide exchange factor 1 [K03099]
  SOS2 (6655): SOS Ras/Rho guanine nucleotide exchange factor 2 [K03099]
  BRAF (673): B-Raf proto-oncogene, serine/threonine kinase [K04365; EC 2.7.11.1]
  TP53 (7157): tumor protein p53 [K04451]
  TP73 (7161): tumor protein p73 [K10148]
  TRAF6 (7189): TNF receptor associated factor 6 [K03175; EC 2.3.2.27]
  YWHAE (7531): tyrosine 3-monooxygenase/tryptophan 5-monooxygenase activation protein epsilon [K06630]
  CALM1 (801): calmodulin 1 [K02183]
  CALM2 (805): calmodulin 2 [K02183]
  CALM3 (808): calmodulin 3 [K02183]
  CALML3 (810): calmodulin like 3 [K02183]
  CAMK4 (814): calcium/calmodulin dependent protein kinase IV [K05869; EC 2.7.11.17]
  CAMK2A (815): calcium/calmodulin dependent protein kinase II alpha [K04515; EC 2.7.11.17]
  CAMK2B (816): calcium/calmodulin dependent protein kinase II beta [K04515; EC 2.7.11.17]
  CAMK2D (817): calcium/calmodulin dependent protein kinase II delta [K04515; EC 2.7.11.17]
  CAMK2G (818): calcium/calmodulin dependent protein kinase II gamma [K04515; EC 2.7.11.17]
  PIK3R3 (8503): phosphoinositide-3-kinase regulatory subunit 3 [K02649]
  RIPK2 (8767): receptor interacting serine/threonine kinase 2 [K08846; EC 2.7.11.1]
  CALML4 (91860): calmodulin like 4 [K02183]
  RPS6KA5 (9252): ribosomal protein S6 kinase A5 [K04445; EC 2.7.11.1]
  MAPKAPK2 (9261): MAPK activated protein kinase 2 [K04443; EC 2.7.11.1]
  MAGED1 (9500): MAGE family member D1 [K12464]
  CDC42 (998): cell division cycle 42 [K04393]

[Compounds on the reference map, across all species]
Calcium cation; Diacylglycerol; N-Acylsphingosine; D-myo-Inositol 1,4,5-trisphosphate; Phosphatidylinositol-3,4,5-trisphosphate

Name of this pathway: Neurotrophin signaling pathway - Homo sapiens (human)
KEGG pathway hsa04722
Class: Organismal Systems > Nervous system

Neurotrophins are a family of trophic factors involved in differentiation and survival of neural cells. The neurotrophin family consists of nerve growth factor (NGF), brain derived neurotrophic factor (BDNF), neurotrophin 3 (NT-3), and neurotrophin 4 (NT-4). Neurotrophins exert their functions through engagement of Trk tyrosine kinase receptors or p75 neurotrophin receptor (p75NTR). Neurotrophin/Trk signaling is regulated by connecting a variety of intracellular signaling cascades, which include MAPK pathway, PI-3 kinase pathway, and PLC pathway, transmitting positive signals like enhanced survival and growth. On the other hand, p75NTR transmits both positive and nagative signals. These signals play an important role for neural development and additional higher-order activities such as learning and memory.

[Drugs]
  Begacestat (USAN/INN); Tarenflurbil (USAN/INN); Semagacestat (USAN/INN); Avagacestat (USAN); Fulranumab (USAN/INN); Rebastinib (USAN); Rebastinib Tosylate (USAN); Cenegermin (INN); Larotrectinib (USAN/INN); Larotrectinib sulfate (JAN/USAN); Repotrectinib (JAN/USAN); Pegcantratinib (USAN/INN); Vodobatinib (USAN); Edasalonexent (USAN/INN); Osugacestat (USAN/INN); Zunsemetinib (USAN); Taletrectinib (USAN/INN); Taletrectinib adipate (JAN/USAN); Latozinemab (USAN/INN); Zurletrectinib (USAN); Sudotaxel zendusortide (USAN/INN); Zendusortide (USAN/INN); Paltimatrectinib (USAN/INN); Risvodetinib (USAN/INN); Risvodetinib succinate (USAN); Nivegacetor (USAN/INN); Nivisnebart (USAN/INN)

[Related pathways]
  MAPK signaling pathway; Ubiquitin mediated proteolysis; Apoptosis; Long-term potentiation; Regulation of actin cytoskeleton

[References]
  Huang EJ and Reichardt LF. Trk receptors: roles in neuronal signal transduction. Annu Rev Biochem 72:609-42 (2003) doi:10.1146/annurev.biochem.72.121801.161629
  Patapoutian A and Reichardt LF. Trk receptors: mediators of neurotrophin action. Curr Opin Neurobiol 11:272-80 (2001) doi:10.1016/S0959-4388(00)00208-7
  Arevalo JC and Wu SH. Neurotrophin signaling: many exciting surprises! Cell Mol Life Sci 63:1523-37 (2006) doi:10.1007/s00018-006-6010-1
  Teng KK and Hempstead BL. Neurotrophins and their receptors: signaling trios in complex biological systems. Cell Mol Life Sci 61:35-48 (2004) doi:10.1007/s00018-003-3099-3
  Miller FD and Kaplan DR. Neurotrophin signalling pathways regulating neuronal apoptosis. Cell Mol Life Sci 58:1045-53 (2001) doi:10.1007/PL00000919
  Kaplan DR and Miller FD. Neurotrophin signal transduction in the nervous system. Curr Opin Neurobiol 10:381-91 (2000) doi:10.1016/S0959-4388(00)00092-1
  Reichardt LF. Neurotrophin-regulated signalling pathways. Philos Trans R Soc Lond B Biol Sci 361:1545-64 (2006) doi:10.1098/rstb.2006.1894
  Zampieri N and Chao MV. Mechanisms of neurotrophin receptor signalling. Biochem Soc Trans 34:607-11 (2006) doi:10.1042/BST0340607
  Rose CR et al. From modulator to mediator: rapid effects of BDNF on ion channels. Bioessays 26:1185-94 (2004) doi:10.1002/bies.20118
  Yano H and Chao MV. Neurotrophin receptor structure and interactions. Pharm Acta Helv 74:253-60 (2000) doi:10.1016/s0031-6865(99)00036-9
  Mukai J et al. NADE, a p75NTR-associated cell death executor, is involved in signal transduction mediated by the common neurotrophin receptor p75NTR. J Biol Chem 275:17566-70 (2000) doi:10.1074/jbc.C000140200
  Salehi AH et al. NRAGE, a novel MAGE protein, interacts with the p75 neurotrophin receptor and facilitates nerve growth factor-dependent apoptosis. Neuron 27:279-88 (2000) doi:10.1016/S0896-6273(00)00036-2
